One subsystem of rhto, a genome-scale metabolic model of Rhodotorula toruloides: 3 reactions and 4 genes.

1. g-glutamyltransferase, EC 2.3.2.2, 3.4.19.13
   glutathione + L-alanine → L-cysteinylglycine + L-gamma-glutamyl-L-alanine  (cytoplasm)
   Genes: RHTO_07703
   Note: Included by getModelFromHomology

2. glutamate decarboxylase, EC 4.1.1.15
   H+ + L-glutamate → carbon dioxide + gamma-aminobutyrate  (cytoplasm)
   Genes: RHTO_01440 or RHTO_03701
   Note: Included by getModelFromHomology

3. glutamate dehydrogenase (NAD), EC 1.4.1.2
   H2O + L-glutamate + NAD → 2-oxoglutarate + ammonium + H+ + NADH  (cytoplasm)
   Genes: RHTO_07718
   Note: Included by getModelFromHomology

Subsystem: Taurine and hypotaurine metabolism